Thermodynamics of the reactions of CDPabequose epimerase (EC 5.1.3.10), NIST TECRDB

CDP-3,6-dideoxy-D-glucose(aq) = CDP-3,6-dideoxy-D-mannose(aq)
  Matsuhashi S.; J. Biol. Chem.; 241 4275 (1966). Method: chromatography and radioactivity. Buffer: Tris (0.1 mol dm-3) + HCl.
  - K' 1.3, T 310.15 K, pH 8.4, rating B